MNXR134634: cis-2-Methyl-5-isopropylhexa-2,5-dienoate-CoA ligase

Reaction: cis-2-Methyl-5-isopropylhexa-2,5-dienoyl-CoA (MNXM1363887) + AMP (MNXM728294) + phosphate (MNXM9) = ATP (MNXM3) + cis-2,6-dimethyl-5-methylenehept-2-enoic acid (MNXM6214) + CoA (MNXM727276)
Not balanced or not checked.
Compounds:
- cis-2-Methyl-5-isopropylhexa-2,5-dienoyl-CoA (MNXM1363887; keggC:C11946), C31H50N7O17P3S, charge 0, SMILES C=C(C/C=C(/C)C(=O)SCCNC(=O)CCNC(=O)[C@H](O)C(C)(C)COP(=O)(O)OP(=O)(O)OC[C@H]1O[C@@H](N2C=NC3=C2N=CN=C3N)[C@H](O)[C@@H]1OP(=O)(O)O)C(C)C
- AMP (MNXM728294; chebi:456215), C10H12N5O7P, charge -2, SMILES NC1=NC=NC2=C1N=CN2[C@@H]1O[C@H](COP(=O)([O-])[O-])[C@@H](O)[C@H]1O
- phosphate (MNXM9; chebi:43474), HO4P, charge -2, SMILES [H]OP(=O)([O-])[O-]
- ATP (MNXM3; chebi:30616), C10H12N5O13P3, charge -4, SMILES NC1=NC=NC2=C1N=CN2[C@@H]1O[C@H](COP(=O)([O-])OP(=O)([O-])OP(=O)([O-])[O-])[C@@H](O)[C@H]1O
- cis-2,6-dimethyl-5-methylenehept-2-enoic acid (MNXM6214; chebi:23285), C10H16O2, charge 0, SMILES C=C(C/C=C(/C)C(=O)O)C(C)C
- CoA (MNXM727276; chebi:57287), C21H32N7O16P3S, charge -4, SMILES CC(C)(COP(=O)([O-])OP(=O)([O-])OC[C@H]1O[C@@H](N2C=NC3=C2N=CN=C3N)[C@H](O)[C@@H]1OP(=O)([O-])[O-])[C@@H](O)C(=O)NCCC(=O)NCCS
EC numbers: 6.2.1.-

The same reaction in each source database:
- ModelSEED rxn04272 (cis-2-Methyl-5-isopropylhexa-2,5-dienoate-CoA ligase): ATP + CoA + cis-2-Methyl-5-isopropylhexa-2,5-dienoic acid = Phosphate + AMP + cis-2-Methyl-5-isopropylhexa-2,5-dienoyl-CoA
